Lipid IV(A) biosynthesis in Methylobacterium radiotolerans (strain ATCC 27329 / DSM 1819 / JCM 2831 / NBRC 15690 / NCIMB 10815 / 0-1)

Class: Glycolipid biosynthesis

Sub-pathway: lipid IV(A) from (3R)-3-hydroxytetradecanoyl-[acyl-carrier-protein] and UDP-N-acetyl-alpha-D-glucosamine
Step 1 of 6: Acyl-[acyl-carrier-protein]--UDP-N-acetylglucosamine O-acyltransferase, gene lpxA (Mrad2831_3436), UniProt B1LTP4, EC 2.3.1.129
  a (3R)-hydroxyacyl-[ACP] + UDP-N-acetyl-alpha-D-glucosamine = a UDP-3-O-[(3R)-3-hydroxyacyl]-N-acetyl-alpha-D-glucosamine + holo-[ACP] [RHEA:67812]
  Location: Cytoplasm
  Function: Involved in the biosynthesis of lipid A, a phosphorylated glycolipid that anchors the lipopolysaccharide to the outer membrane of the cell.
  Evidence for the pathway: by sequence model
Step 6 of 6: Tetraacyldisaccharide 4'-kinase, gene lpxK (Mrad2831_0888), UniProt B1LYS1, EC 2.7.1.130
  a lipid A disaccharide + ATP = a lipid IVA + ADP + H(+) [RHEA:67840]
  Function: Transfers the gamma-phosphate of ATP to the 4'-position of a tetraacyldisaccharide 1-phosphate intermediate (termed DS-1-P) to form tetraacyldisaccharide 1,4'-bis-phosphate (lipid IVA).
  Evidence for the pathway: by sequence model
